MNXR206135: reaction in the MetaNetX namespace

Reaction: NADH (MNXM10) + 2 nitric oxide (MNXM1107902) = Nitrous oxide (MNXM1372800) + NAD(+) (MNXM8) + H2O (WATER)
Not balanced or not checked.

The same reaction in each source database:
- VMH NHFRBO: h + Nicotinamide adenine dinucleotide - reduced + 2 Nitric oxide => Water + Nicotinamide adenine dinucleotide + Nitrous oxide
- VMH NHFRBOr: h + Nicotinamide adenine dinucleotide - reduced + 2 Nitric oxide => Water + Nicotinamide adenine dinucleotide + Nitrous oxide
